Clostridium neurotoxicity

Organism: Homo sapiens
Source: Reactome R-HSA-168799

Clostridial neurotoxins, when taken up by human neurons, block synaptic transmission by cleaving proteins required for the fusion of synaptic vesicles with the plasma membrane. They are remarkably efficient so that very small doses cause paralysis of an affected person (Lalli et al. 2003; Turton et al. 2002). All characterized clostridial neurotoxins are synthesized as products of chromosomal, plasmid or prophage-borne bacterial genes. The nascent toxin may be cleaved into light (LC) and heavy (HC) chain moieties that remain attached by noncovalent interactions and a disulfide bond (Turton et al. 2002).
Strains of Clostridium botulinum produce seven serologically distinct toxins, BoNT/A, B, C, D, E, F, and G. An eighth toxin, BoNT/H has recently been identified (Barash & Arnon 2014) but its molecular properties have not yet been described. Human poisoning most commonly result from ingestion of toxin contaminated food. More rarely, it is due to wound infection or clostridial colonization of the gut of an infant whose own gut flora have not yet developed or of an older individual whose flora have been suppressed. While all seven characterized toxins can cleave human target proteins, three, BoNT/A, B, and E, are most commonly associated with human disease (Hatheway 1995; Sakaguchi 1982). BoNT/F is also able to cause human botulism.
Once ingested, the botulinum toxin must be taken up from the gut lumen into the circulation, a process mediated by four accessory proteins. These proteins form a complex that mediates transcytosis of the toxin molecule across the gut epithelium, allowing its entry into the circulation. The accessory proteins produced by different C. botulinum strains differ in their affinities for polarized epithelia of different species (e.g., human versus canine), and may thus be a key factor in human susceptibility to the toxins of strains A, B, and E and resistance to the others (Simpson 2004).
Clostridium tetani produces TeNT toxin. Human poisoning is the result of toxin secretion by bacteria growing in an infected wound and the toxin is released directly into the circulation.
Circulating clostridial toxins are taken up by neurons at neuromuscular junctions. They bind to specific gangliosides (BoNT/C, TeNT) or to both gangliosides and synaptic vesicle proteins (BoNT/A, B, D G) exposed on the neuronal plasma membrane during vesicle exocytosis (Montal 2010). All seven characterized forms of BoNT are thought to be taken up into synaptic vesicles as these re-form at the neuromuscular junction. These vesicles remain close to the site of uptake and are rapidly re-loaded with neurotransmitter and acidified (Sudhoff 2004). TeNT, in contrast, is taken up into clathrin coated vesicles that reach the neuron cell body by retrograde transport and then possibly other neurons before undergoing acidification. Vesicle acidification causes a conformational change in the toxin, allowing its HC part to function as a channel through which its LC part is extruded into the neuronal cytosol. The HC - LC disulfide bond is cleaved and the cytosolic LC functions as a zinc metalloprotease to cleave specific bonds in proteins on the cytosolic faces of synaptic vesicles and plasma membranes that normally mediate exocytosis (Lalli et al. 2003; Montal 2010).
Evidence (PubMed): 13678859, 20233039, 24106296, 15217342, 12417130, 8542759, 6763707, 14744243

Parent pathway: Uptake and actions of bacterial toxins
Sub-pathways:
- Toxicity of botulinum toxin type C (botC)
- Toxicity of botulinum toxin type D (botD)
- Toxicity of botulinum toxin type A (botA)
- Toxicity of tetanus toxin (tetX)
- Toxicity of botulinum toxin type B (botB)
- Toxicity of botulinum toxin type E (botE)
- Toxicity of botulinum toxin type G (botG)
- Toxicity of botulinum toxin type F (botF)

Members (sub-pathways included) (10): SNAP25, STX1A, STX1B, SV2A, SV2B, SV2C, SYT1, SYT2, VAMP1, VAMP2
Clostridium phage c-st genes: Unknown
Clostridium botulinum D phage genes: botD
Clostridium botulinum genes: HA-33, botA, botB, botE, botF, botG, ha17, ha70, ntnha
Clostridium tetani E88 genes: tetX